Wnt-Beta-catenin signaling pathway
Targeting Wnt/β-catenin pathway in hepatocellular carcinoma treatment. Valery Vilchez, et al. World J Gastroenterol. 2016 Jan 14;22(2):823-832. PMC4716080, F1

Wnt-β-catenin signaling pathway. Binding of Wnt protein initiates a cascade, which results in activation of β-catenin, its accumulation in the cytoplasm and translocation into the nucleus to enhance the transcription of target genes (Left); When Fz/LRP receptors are not engaged, CK1 and GSK3B sequentially phosphorylate Axin-bound β-catenin. Consequently, β-catenin is ubiquitinated and targeted for rapid destruction by the proteasome (Right).

Automatic matches of the figure's words to Homo sapiens gene names (unchecked): LRP6, LRP5, APC, CTNNB1, CD44
